A model of nestin as a regulator of Cdk5 signaling pathway in differentiating myoblasts
Nestin as a regulator of Cdk5 in differentiating myoblasts. Hanna-Mari Pallari, et al. Mol Biol Cell. 2011 May 1;22(9):1539-1549. PMC3084676, F8

A model of nestin as a regulator of Cdk5 signaling pathway in differentiating myoblasts. Nestin regulates the Cdk5/p35 signaling complex through sequestration. In differentiating myoblasts, nestin scaffold participates in the regulation of p35 processing and p25 generation, thus promoting the differentiation process. PKCζ is an important upstream regulator of p35, as PKCζ-mediated phosphorylation facilitates the calpain-dependent p35 cleavage (de Thonel et al., ). Cdk5 critically regulates the stability and reorganization of its own nestin scaffold.

Candidate Homo sapiens genes, from OCR of the figure and alias matching: PRKCG, FCN2, GCHFR, IL12A, CDK5R1, UPK3B, LCN2, TPPP, TMED9, CDK5, MED6
